RHEA:34867: thiophene-2-carboxylate + ATP + CoA = thiophene-2-carbonyl-CoA + AMP + diphosphate

Participants:
- thiophene-2-carboxylate: CHEBI:71237; formula C5H3O2S, charge -1; SMILES O=C([O-])c1cccs1
- ATP [ATP(4−)]: CHEBI:30616; formula C10H12N5O13P3, charge -4; SMILES Nc1ncnc2c1ncn2[C@@H]1O[C@H](COP(=O)([O-])OP(=O)([O-])OP(=O)([O-])[O-])[C@@H](O)[C@H]1O
- CoA [coenzyme A(4−)]: CHEBI:57287; formula C21H32N7O16P3S, charge -4; SMILES CC(C)(COP(=O)([O-])OP(=O)([O-])OC[C@H]1O[C@@H](n2cnc3c(N)ncnc32)[C@H](O)[C@@H]1OP(=O)([O-])[O-])[C@@H](O)C(=O)NCCC(=O)NCCS
- thiophene-2-carbonyl-CoA [thiophene-2-carbonyl-CoA(4−)]: CHEBI:57395; formula C26H34N7O17P3S2, charge -4; SMILES CC(C)(COP(=O)([O-])OP(=O)([O-])OC[C@H]1O[C@@H](n2cnc3c(N)ncnc32)[C@H](O)[C@@H]1OP(=O)([O-])[O-])[C@@H](O)C(=O)NCCC(=O)NCCSC(=O)c1cccs1
- AMP [adenosine 5'-monophosphate(2−)]: CHEBI:456215; formula C10H12N5O7P, charge -2; SMILES Nc1ncnc2c1ncn2[C@@H]1O[C@H](COP(=O)([O-])[O-])[C@@H](O)[C@H]1O
- diphosphate [diphosphate(3−)]: CHEBI:33019; formula HO7P2, charge -3; SMILES O=P([O-])([O-])OP(=O)([O-])O
Reaction SMILES (left to right): O=C([O-])C1=CC=CS1.NC1=NC=NC2=C1N=CN2[C@@H]1O[C@H](COP(=O)([O-])OP(=O)([O-])OP(=O)([O-])[O-])[C@@H](O)[C@H]1O.CC(C)(COP(=O)([O-])OP(=O)([O-])OC[C@H]1O[C@@H](N2C=NC3=C2N=CN=C3N)[C@H](O)[C@@H]1OP(=O)([O-])[O-])[C@@H](O)C(=O)NCCC(=O)NCCS>>CC(C)(COP(=O)([O-])OP(=O)([O-])OC[C@H]1O[C@@H](N2C=NC3=C2N=CN=C3N)[C@H](O)[C@@H]1OP(=O)([O-])[O-])[C@@H](O)C(=O)NCCC(=O)NCCSC(=O)C1=CC=CS1.NC1=NC=NC2=C1N=CN2[C@@H]1O[C@H](COP(=O)([O-])[O-])[C@@H](O)[C@H]1O.O=P([O-])([O-])OP(=O)([O-])O
Status: approved, chemically balanced.
Specific form of: a carboxylate + ATP + CoA = an acyl-CoA + AMP + diphosphate (RHEA:24336)

Literature: PMID:9531630
